MNXR202710: reaction in the MetaNetX namespace

Reaction: UDP + a globoside GlcNAc-GalGb4Cer (d18:1(4E)) = a globoside GalGb4Cer (d18:1(4E)) + UDP-N-acetyl-alpha-D-glucosamine
Not balanced or not checked.

The same reaction in each source database:
- Rhea 77667: a globoside GalGb4Cer (d18:1(4E)) + UDP-N-acetyl-alpha-D-glucosamine = a globoside GlcNAc-GalGb4Cer (d18:1(4E)) + UDP + H(+)
